RHEA:36779: GDP-perosamine synthase

Enzyme classification: EC 2.6.1.102, GDP-perosamine synthase
Equation: GDP-alpha-D-perosamine + 2-oxoglutarate = GDP-4-dehydro-alpha-D-rhamnose + L-glutamate
Left side:
- GDP-alpha-D-perosamine [GDP-4-amino-4,6-dideoxy-α-D-mannose(1−)]: CHEBI:73996; formula C16H25N6O14P2, charge -1; SMILES C[C@H]1O[C@H](OP(=O)([O-])OP(=O)([O-])OC[C@H]2O[C@@H](n3cnc4c(=O)[nH]c(N)nc43)[C@H](O)[C@@H]2O)[C@@H](O)[C@@H](O)[C@@H]1[NH3+]
- 2-oxoglutarate [2-oxoglutarate(2−)]: CHEBI:16810; formula C5H4O5, charge -2; SMILES O=C([O-])CCC(=O)C(=O)[O-]
Right side:
- GDP-4-dehydro-alpha-D-rhamnose [GDP-4-dehydro-6-deoxy-α-D-mannose(2−)]: CHEBI:57964; formula C16H21N5O15P2, charge -2; SMILES C[C@H]1O[C@H](OP(=O)([O-])OP(=O)([O-])OC[C@H]2O[C@@H](n3cnc4c(=O)[nH]c(N)nc43)[C@H](O)[C@@H]2O)[C@@H](O)[C@@H](O)C1=O
- L-glutamate [L-glutamate(1−)]: CHEBI:29985; formula C5H8NO4, charge -1; SMILES [NH3+][C@@H](CCC(=O)[O-])C(=O)[O-]
Reaction SMILES (left to right): C[C@H]1O[C@H](OP(=O)([O-])OP(=O)([O-])OC[C@H]2O[C@@H](N3C=NC4=C3N=C(N)NC4=O)[C@H](O)[C@@H]2O)[C@@H](O)[C@@H](O)[C@@H]1[NH3+].O=C([O-])CCC(=O)C(=O)[O-]>>C[C@H]1O[C@H](OP(=O)([O-])OP(=O)([O-])OC[C@H]2O[C@@H](N3C=NC4=C3N=C(N)NC4=O)[C@H](O)[C@@H]2O)[C@@H](O)[C@@H](O)C1=O.[NH3+][C@@H](CCC(=O)[O-])C(=O)[O-]
Status: approved, chemically balanced.
Gene Ontology function: GO:0102933 GDP-perosamine synthase activity
Cross-references: KEGG R10615; MetaCyc RXN-8953

Enzymes curated in Swiss-Prot (3 proteins, 3 organisms):
- Caulobacter vibrioides (strain ATCC 19089 / CIP 103742 / CB 15) (Caulobacter crescentus): per, GDP-perosamine synthase (Q9A9H3; experimental; PMID:18247575, PMID:18795799)
- Escherichia coli O157:H7: perA, GDP-perosamine synthase (Q7DBF3; experimental; PMID:17888872, PMID:18201574)
- Vibrio cholerae: rfbE, GDP-perosamine synthase (Q06953; experimental; PMID:11479276)

Literature: PMID:18201574, PMID:11479276, PMID:18795799, PMID:17888872
